Estradiol
Mesocricetus auratus, Comparative Toxicogenomics Database, MeSH D004958

Estradiol results in increased expression of protein:
- AURKA, AURKB, TPX2 (PMID 18497064)
- NGF, NTRK1, TNFRSF1B (PMID 16436532)
- FOS (PMID 10326862)

Estradiol results in increased localization of protein:
- COMT (PMID 9683193)

Estradiol results in increased expression of mRNA:
- FOS (PMID 10326862)

Interactions in context:
- Tamoxifen inhibits the reaction [Estradiol results in increased expression of AURKA protein] (PMID 18497064)
- Tamoxifen inhibits the reaction [Estradiol results in increased expression of AURKB protein] (PMID 18497064)
- Acetylcysteine inhibits the reaction [Estradiol results in increased expression of FOS mRNA] (PMID 10326862)
- alpha-naphthoflavone inhibits the reaction [Estradiol results in increased expression of FOS mRNA] (PMID 10326862)
- Estradiol results in decreased expression of and results in decreased activity of LPO protein (PMID 16469299)
- Raloxifene Hydrochloride inhibits the reaction [Estradiol results in decreased activity of LPO protein] (PMID 16469299)
- Tamoxifen inhibits the reaction [Estradiol results in decreased activity of LPO protein] (PMID 16469299)

Effects on cell and tissue processes:
- [lipopolysaccharide, E coli O55-B5 affects estrogen metabolic process] which results in decreased abundance of Estradiol, in Serum (PMID 35878799)
- Melatonin inhibits the reaction [[lipopolysaccharide, E coli O55-B5 affects estrogen metabolic process] which results in decreased abundance of Estradiol], in Serum (PMID 35878799)
